Drug: Bendroflumethiazide (JAN/USP/INN)
KEGG drug D00650
Also called: Naturetin (TN)

Properties
- Formula: C15H14F3N3O4S2
- Exact mass: 421.0378
- Mol weight: 421.42

Efficacy
- Antihypertensive, Diuretic, Na+-Cl- symport inhibitor

Targets
- SLC12A3 (TSC)

Class
- Cardiovascular agent
- DG03231  Antihypertensive
- DG01749  Thiazide diuretic
- DG01690  Sulfonamide diuretic
- DG01749  Thiazide diuretic

Classification
- Anatomical Therapeutic Chemical (ATC) classification > C CARDIOVASCULAR SYSTEM > C03 DIURETICS > C03A LOW-CEILING DIURETICS, THIAZIDES > C03AA Thiazides, plain > C03AA01 Bendroflumethiazide
- Drug groups > Cardiovascular agent > DG03231  Antihypertensive > DG01749  Thiazide diuretic
- Drug groups > Cardiovascular agent > DG01690  Sulfonamide diuretic > DG01749  Thiazide diuretic
- Target-based classification of drugs > Transporters > Solute carrier family > SLC12 > SLC12A3 (TSC)

Comment
- Thiazides
- Same as: C07758
- ATC code: C03AA01

Cross-references
- CAS: 73-48-3
- PubChem: 7847716
- ChEBI: 3013
- LigandBox: D00650
- J-GLOBAL: J1.428A
